Gene set: GLYCOSIDE_HYDROLASE_GENE_FAMILIES_GLYCOSIDE_HYDROLASE_FAMILY_5
Species: Arabidopsis thaliana
Database: PlantGSEA
Description: Glycoside Hydrolase Gene Families ,Glycoside Hydrolase Family 5
Collection: other

Genes (13):
AT1G13130, AT3G10890, AT3G10900, AT3G26130, AT3G26140, AT3G30540, AT5G16700, AT5G17500, MAN1, MAN2, MAN5, MAN6, MAN7
